MRPL54 (Homo sapiens): relations recorded in Comparative Toxicogenomics Database

MRPL54 is affected by 2-methylcholine [PMID 21179406]; Delta(9)-tetrahydrocannabinol [PMID 29691375]; Lactic Acid [PMID 30851411]; N(alpha)-methyl-L-tryptophan [PMID 31054353]; aflatoxin B1 [PMID 27153756]; benzo[a]pyrene [PMID 20106945]; bis(2-ethylhexyl) phthalate [PMID 28412506]; cannabidiol [PMID 27714895]; cyclosporin A [PMID 25562108, 27989131]; diuron [PMID 35967413]; ethyl methanesulfonate [PMID 23649840]; lipopolysaccharide [PMID 31059760]; methylarsonous acid [PMID 24625837]; paracetamol [PMID 25704631, 31059760]; perfluorooctane-1-sulfonic acid [PMID 27153767]; selenomethionine [PMID 17222674]; valproic acid [PMID 29154799].